CASP8: innate immunity interactions
Curated in InnateDB. Organism: Homo sapiens.

- CASP8 cleaves PLA2G4A (cleavage reaction; CASP8 as enzyme, PLA2G4A as enzyme target). enzymatic study, PMID 9875225